Reaction: (E)-4-coumarate (MNXM1370019) + H2O (WATER) = 2',4'-Dihydroxycinnamic acid (MNXM34165)
Not balanced or not checked.
Compounds:
- (E)-4-coumarate (MNXM1370019; chebi:12876), C9H7O3, charge -1, SMILES O=C([O-])/C=C/C1=CC=C(O)C=C1
- H2O (WATER; mnx:WATER), H2O, charge 0, SMILES [H]O[H]
- 2',4'-Dihydroxycinnamic acid (MNXM34165; chebi:81493), C8H7O2*, charge 0, SMILES [*]/C=C/C1=CC=C(O)C=C1O

The same reaction in each source database:
- ModelSEED: H2O + 4-Coumarate = 2 H+ + 2',4'-Dihydroxycinnamic acid

Names: RXN-9260; rxn1387_x; rxn1387_c; rxn1387_m

Source identifiers: ModelSEED rxn33335, ModelSEED rxn33347, ModelSEED rxn33355
MetaNetX MNXR180297
